Reaction: N-Acetyl-D-galactosaminyl-(N-acetylneuraminyl)-D-galactosyl-D-glucosylceramide + H2O <-> GA2 + N-Acetylneuraminate (SABIO-RK)

Homo sapiens: exo-alpha-sialidase (EC 3.2.1.18), NEU3 (Q9UQ49). Source: Site-directed mutagenesis of human membrane-associated ganglioside sialidase: identification of amino-acid residues contributing to substrate specificity (PMID 11298736).
  N-Acetyl-D-galactosaminyl-(N-acetylneuraminyl)-D-galactosyl-D-glucosylceramide + H2O => GA2 + N-Acetylneuraminate; recombinant; pH 4.6, 37 °C; Vmax 5.833e-08 M s^-1, Km(N-Acetyl-D-galactosaminyl-(N-acetylneuraminyl)-D-galactosyl-D-glucosylceramide) 7.76e-05 M
  N-Acetyl-D-galactosaminyl-(N-acetylneuraminyl)-D-galactosyl-D-glucosylceramide + H2O => GA2 + N-Acetylneuraminate
  H2O + N-Acetyl-D-galactosaminyl-(N-acetylneuraminyl)-D-galactosyl-D-glucosylceramide => GA2 + N-Acetylneuraminate
  N-Acetyl-D-galactosaminyl-(N-acetylneuraminyl)-D-galactosyl-D-glucosylceramide + H2O => N-Acetylneuraminate + GA2
Rattus norvegicus: exo-alpha-sialidase (EC 3.2.1.18). Source: The purification and properties of a mammalian neuraminidase (sialidase) (PMID 4711815).
  H2O + N-Acetyl-D-galactosaminyl-(N-acetylneuraminyl)-D-galactosyl-D-glucosylceramide => GA2 + N-Acetylneuraminate; tissue heart; pH 5, 37 °C; Vmax 3.861e-08 mol s^-1 g^-1, Km(N-Acetyl-D-galactosaminyl-(N-acetylneuraminyl)-D-galactosyl-D-glucosylceramide) 4.3e-05 M, concentration(N-Acetyl-D-galactosaminyl-(N-acetylneuraminyl)-D-galactosyl-D-glucosylceramide) 0 to 0.0002 M